# STE11 family
Class: enzyme

Members:
1. mitogen-activated protein kinase kinase kinase 1: MAP3K1 (mitogen-activated protein kinase kinase kinase 1)
2. mitogen-activated protein kinase kinase kinase 2: MAP3K2 (mitogen-activated protein kinase kinase kinase 2)
3. mitogen-activated protein kinase kinase kinase 3: MAP3K3 (mitogen-activated protein kinase kinase kinase 3)
4. mitogen-activated protein kinase kinase kinase 4: MAP3K4 (mitogen-activated protein kinase kinase kinase 4)
5. mitogen-activated protein kinase kinase kinase 5: MAP3K5 (mitogen-activated protein kinase kinase kinase 5)
6. mitogen-activated protein kinase kinase kinase 6: MAP3K6 (mitogen-activated protein kinase kinase kinase 6)
7. mitogen-activated protein kinase kinase kinase 15: MAP3K15 (mitogen-activated protein kinase kinase kinase 15)